A human disease entry

[Genes]
- FLG (filaggrin)

[Pathways]
- Cornified envelope formation (hsa04382)

[Networks]
- Cornified envelope formation (nt06545)

[Drugs]
- Ammonium lactate

The disease described above: Ichthyosis vulgaris
KEGG disease H00735
Category: Congenital malformation

Ichthyosis vulgaris is one of the most common genetic keratinization disorder characterized by follicular keratosis and grey scaling on the flexor limbs. It is caused by defective synthesis of filaggrin that leads to reduction of keratohyalin granules in epidermis. The condition is inherited in an autosomal dominant pattern.

[Parent group]
- Congenital ichthyosis

[Classification]
- Human diseases in ICD-11 classification > 14 Diseases of the skin > Genetic or developmental disorders affecting the skin > EC20  Genetic disorders of keratinisation
- Pathway-based classification of diseases > Cellular processes > nt06545  Cornified envelope formation

[Cross-references]
- ICD-11: EC20.00
- MeSH: D016112
- OMIM: 146700

[References]
- Akiyama M and Shimizu H. An update on molecular aspects of the non-syndromic ichthyoses. Exp Dermatol 17:373-82 (2008) doi:10.1111/j.1600-0625.2007.00691.x
- Oji V and Traupe H. Ichthyoses: differential diagnosis and molecular genetics. Eur J Dermatol 16:349-59 (2006)
- Smith FJ et al. Loss-of-function mutations in the gene encoding filaggrin cause ichthyosis vulgaris. Nat Genet 38:337-42 (2006) doi:10.1038/ng1743
- Anderson B. The Effect of Dietary Change in a Patient With Ichthyosis Vulgaris: A Case Report. Integr Med (Encinitas) 14:55-8 (2015)
